DMRT2 (doublesex and mab-3 related transcription factor 2)
Homo sapiens, CollecTRI2

Regulator class: DNA-binding transcription factor
Content: signed links from curated resources and from text mining of abstracts (ExTRI2); counts in brackets are statements of an increase or a decrease

Activated targets (3):
- IHH (Indian hedgehog signaling molecule): ExTRI2 (2 up, 0 down); PMID 33707608
- MYF5 (myogenic factor 5): ExTRI2; PMID 20368965
- NR1H4 (nuclear receptor subfamily 1 group H member 4): ExTRI2; PMID 35250844

Repressed targets (1):
- TCF7L1 (transcription factor 7 like 1): ExTRI2; PMID 29513567

Targets with no sign in the literature, given a positive sign by the database's default rules (2):
- DES (desmin): ExTRI2; PMID 17974128
- MYOG (myogenin): ExTRI2; PMID 17974128
